Organism: Pseudomonas aeruginosa PAO1
Location: Cytoplasmic
General function: riboflavin biosynthetic process, oxidation-reduction process
Specific function: 5-amino-6-(5-phosphoribosylamino)uracil reductase activity

Protein: conserved hypothetical protein (PA3469); also called ywjB